Text mining of the figure suggests these Homo sapiens genes: APC, CTNNB1, EGFR, EGF, NANOG

Caption: Wnt/β-catenin signalling and β-catenin role in adhesion in glioma cells. A) In the absence of Wnt ligands or in the presence of Wnt antagonists Dkk and sFRP that bind to the respective Wnt receptors Fz and LRP5/6, β-catenin is in a complex together with Axin, APC, and Gsk-3β. Here, β-catenin is phosphorylated by Gsk-3β in key Ser and Thr residues and is thus targeted for proteasomal degradation. Frat prevents the phosphorylation of β-catenin. Transcription by Lef/Tcf is off due to the binding of repressors. In the absence of growth factor signaling, a pool of β-catenin is engaged in the cadherin/β-catenin/α-catenin complex that is linked to the cytoskeleton. B) Following Wnt binding, the Fz-LRP5/6 complex is formed upon Dvl phosphorylation that recruits Gsk-3β, Axin, and APC to the membrane. This results in free β-catenin that accumulates in the cytosol and translocates to the nucleus, where it binds to Tcf and recruits transcriptional activators (including Pygo). Lef/Tcf transcriptional activation results in the regulation of Wnt target genes. The box shows Wnt target genes implicated in proliferation and invasion of glioma cells or conferring ES cell signature to GICs that might be related to aggressive growth and recurrence [–] EGF signalling through EGFR, ERK1/2, and CK2 results in the phosphorylation of α-catenin and promotes β-catenin transactivation []. Whether the Wnt-induced and growth factor-induced β-catenin nuclear pools collaborate in glioma cells remains to be studied. Text in red indicates Wnt pathway components that are overexpressed and green indicates Wnt antagonists repressed in high-grade astrocytomas and GBM. Wnt factors and Fz that have been reported to be upregulated in high-grade astrocytomas and GBM are shown (see references in the text).
Paper: β-Catenin Signalling in Glioblastoma Multiforme and Glioma-Initiating Cells. Mireia Nager, et al. Chemother Res Pract. 2012;2012:192362. PMC3286890, Figure 1
Pathway figure: Wnt/Beta-catenin signalling and Beta-catenin role in adhesion in glioma cells
